Reaction: aldehydo-D-glucose (MNXM1364062) [side 1] = aldehydo-D-glucose (MNXM1364062) [side 2]
Mass and charge balanced. Transport between compartments.
Compounds:
- aldehydo-D-glucose (MNXM1364062; chebi:42758), C6H12O6, charge 0, SMILES O=C[C@H](O)[C@@H](O)[C@H](O)[C@H](O)CO

The same reaction in each source database:
- MetaCyc: D-glucose [inside] <= D-glucose [outside]
- SABIO-RK: Glucose [inside] <=> Glucose [outside]
- ModelSEED: D-Glucose [outside] = D-Glucose [inside]

Names: TRANS-RXNBWI-115447.ce

Source identifiers: MetaCyc RXN-14352, SABIO-RK 601, ModelSEED rxn29881
MetaNetX MNXR198837
